Reaction: formaldehyde (MNXM1364673) + H(+) (MNXM1) + 3-hydroxypyruvate (MNXM392) = CO2 (MNXM13) + dihydroxyacetone (MNXM460)
Mass and charge balanced.

The same reaction in each source database:
- MetaCyc: formaldehyde + 3-hydroxypyruvate + H+ => dihydroxyacetone + CO2

Names: formaldehyde transketolase
EC numbers: 2.2.1.3 (formaldehyde transketolase)
Source identifiers: MetaCyc RXN-21040
MetaNetX MNXR165234
